One subsystem of iECNA114_1301, a genome-scale metabolic model of Escherichia coli NA114: 37 reactions and 28 genes.
The model file names no subsystems; reactions are grouped by the subsystem or pathway that their identifiers have in BiGG, VMH, KEGG or MetaCyc, so a group may be only a fragment of its pathway.

- H2O + Two disacharide linked murein units, tripeptide crosslinked tetrapeptide (A2pm->D-ala) (middle of chain) → Two linked disacharide tetrapeptide and tripeptide murein units (uncrosslinked, middle of chain) in the periplasm. Murein D,D-endopeptidase (murein3px4p) (periplasm), encoded by dacB [ECNA114_3261] or mepA [ECNA114_2419] or ECNA114_2225. MetaNetX MNXR101435.
- Two linked disacharide tetrapeptide and tripeptide murein units (uncrosslinked, middle of chain) → N-Acetyl-D-glucosamine(anhydrous)N-Acetylmuramyl-tripeptide + N-Acetyl-D-glucosamine(anhydrous)N-Acetylmuramyl-tetrapeptide in the periplasm. Murein lytic transglycosylase (murein4p3p) (periplasm), encoded by mltE [ECNA114_1331] or yfhD [ECNA114_2631] or mltC [ECNA114_3015] or slt [ECNA114_4634] or mltA [ECNA114_2853] or mltB [ECNA114_2733]. MetaNetX MNXR143246.
- N-Acetyl-D-glucosamine(anhydrous)N-Acetylmuramyl-tripeptide + H2O → L-alanine-D-glutamate-meso-2,6-diaminoheptanedioate + N-Acetyl-D-glucosamine(anhydrous)N-Acetylmuramic acid in the periplasm. N-Acetyl-D-glucosamine(anhydrous)N-Acetylmuramyl-tripeptide amidase (periplasm), encoded by amiA [ECNA114_2510] or ECNA114_2875 or amiB [ECNA114_4385]. MetaNetX MNXR95543.
- L-alanine-D-glutamate-meso-2,6-diaminoheptanedioate [periplasm] + ATP [cytosol] + H2O [cytosol] → L-alanine-D-glutamate-meso-2,6-diaminoheptanedioate [cytosol] + ADP [cytosol] + H+ [cytosol] + Phosphate [cytosol]. Tripeptide (LalaDgluMdap) transport via ABC system (periplasm), encoded by mppA [ECNA114_1520] and ECNA114_1415 and ECNA114_1416 and oppD [ECNA114_1417] and oppF [ECNA114_1418]. MetaNetX MNXR94970.
- L-alanine-D-glutamate-meso-2,6-diaminoheptanedioate + H2O → Meso-2,6-Diaminoheptanedioate + L-alanine-D-glutamate in the cytosol. L-alanyl-gamma-D-glutamyl-meso-diaminopimelate hydrolase, encoded by ycjI [ECNA114_1516]. MetaNetX MNXR101002.
- L-alanine-D-glutamate ⇌ L-alanine-L-glutamate in the cytosol. L-alanyl-gamma-glutamate epimerase (EC 5.1.1.20), encoded by ycjG [ECNA114_1515]. Rhea 28394, 28395; KEGG R10938; MetaNetX MNXR95690.
- L-alanine-L-glutamate + H2O → L-Alanine + L-Glutamate in the cytosol. L-alanyl-gamma-L-glutamate peptidase (EC 3.4.13.18), encoded by pepD [ECNA114_0257]. Rhea 29336, 29337; MetaNetX MNXR101011.
- L-alanine-D-glutamate-meso-2,6-diaminoheptanedioate + ATP + UDP-N-acetylmuramate → ADP + H+ + Phosphate + UDP-N-acetylmuramoyl-L-alanyl-D-gamma-glutamyl-meso-2,6-diaminopimelate in the cytosol. UDP-N-acetylmuramate:L-alanyl-gamma-D-glutamyl-meso-diaminopimelate ligase, encoded by yjfG [ECNA114_4455]. MetaNetX MNXR143440.
- N-Acetyl-D-glucosamine(anhydrous)N-Acetylmuramic acid [periplasm] + H+ [periplasm] → N-Acetyl-D-glucosamine(anhydrous)N-Acetylmuramic acid [cytosol] + H+ [cytosol]. GlcNAc-anhMurNAc transport in via proton symport (periplasm), encoded by ampG [ECNA114_0410]. MetaNetX MNXR95555.
- N-Acetyl-D-glucosamine(anhydrous)N-Acetylmuramic acid + H2O → N-Acetyl-D-glucosamine + 1,6-anhydrous-N-Acetylmuramate in the cytosol. N-Acetyl-D-glucosamine(anhydrous)N-Acetylmuramyl beta -1,4-N-acetylglucosaminidase, encoded by nagZ [ECNA114_1165]. MetaNetX MNXR95550.
- N-Acetyl-D-glucosamine + ATP → N-Acetyl-D-glucosamine 6-phosphate + ADP + H+ in the cytosol. N-acetylglucosamine kinase (EC 2.7.1.59), encoded by ycfX [ECNA114_1177]. Rhea 17420, 17418; KEGG R01201; MetaNetX MNXR95249.
- 1,6-anhydrous-N-Acetylmuramate + ATP + H2O → N-acetylmuramate 6-phosphate + ADP + H+ in the cytosol. 1,6-anhydrous-N-Acetylmuramate kinase, encoded by ECNA114_1688. MetaNetX MNXR95840.
- N-Acetyl-D-glucosamine(anhydrous)N-Acetylmuramyl-tripeptide [periplasm] + H+ [periplasm] → N-Acetyl-D-glucosamine(anhydrous)N-Acetylmuramyl-tripeptide [cytosol] + H+ [cytosol]. GlcNAc-anhMurNAc tripeptide transport in via proton symport (periplasm), encoded by ampG [ECNA114_0410]. MetaNetX MNXR95545.
- N-Acetyl-D-glucosamine(anhydrous)N-Acetylmuramyl-tripeptide + H2O → L-alanine-D-glutamate-meso-2,6-diaminoheptanedioate + N-Acetyl-D-glucosamine(anhydrous)N-Acetylmuramic acid in the cytosol. N-Acetyl-D-glucosamine(anhydrous)N-Acetylmuramyl-tripeptide amidase, encoded by ampD [ECNA114_0101]. MetaNetX MNXR95543.
- N-Acetyl-D-glucosamine(anhydrous)N-Acetylmuramyl-tripeptide + H2O → N-Acetyl-D-glucosamine + 1,6-anhydrous-N-Acetylmuramyl-tripeptide in the cytosol. N-Acetyl-D-glucosamine(anhydrous)N-Acetylmuramyl-tripeptide beta -1,4-N-acetylglucosaminidase, encoded by nagZ [ECNA114_1165]. MetaNetX MNXR95544.
- 1,6-anhydrous-N-Acetylmuramyl-tripeptide + H2O → L-alanine-D-glutamate-meso-2,6-diaminoheptanedioate + 1,6-anhydrous-N-Acetylmuramate in the cytosol. Anhydrous-N-Acetylmuramyl-tripeptide amidase, encoded by ampD [ECNA114_0101]. MetaNetX MNXR95792.
- N-Acetyl-D-glucosamine(anhydrous)N-Acetylmuramyl-tetrapeptide + H2O → L-alanine-D-glutamate-meso-2,6-diaminoheptanedioate-D-alanine + N-Acetyl-D-glucosamine(anhydrous)N-Acetylmuramic acid in the periplasm. N-Acetyl-D-glucosamine(anhydrous)N-Acetylmuramyl-tetrapeptide amidase (periplasm), encoded by amiA [ECNA114_2510] or ECNA114_2875 or amiB [ECNA114_4385]. MetaNetX MNXR95546.
- L-alanine-D-glutamate-meso-2,6-diaminoheptanedioate-D-alanine + H2O → L-alanine-D-glutamate-meso-2,6-diaminoheptanedioate + D-Alanine in the periplasm. Tetrapeptide L,D-carboxypeptidase (periplasm), no gene assigned. MetaNetX MNXR95049.
- L-alanine-D-glutamate-meso-2,6-diaminoheptanedioate-D-alanine [periplasm] + ATP [cytosol] + H2O [cytosol] → L-alanine-D-glutamate-meso-2,6-diaminoheptanedioate-D-alanine [cytosol] + ADP [cytosol] + H+ [cytosol] + Phosphate [cytosol]. Tetrapeptide (LalaDgluMdapDala) transport via ABC system (periplasm), encoded by oppA [ECNA114_1414] and ECNA114_1415 and ECNA114_1416 and oppD [ECNA114_1417] and oppF [ECNA114_1418]. MetaNetX MNXR95050.
- L-alanine-D-glutamate-meso-2,6-diaminoheptanedioate-D-alanine + H2O → L-alanine-D-glutamate-meso-2,6-diaminoheptanedioate + D-Alanine in the cytosol. Tetrapeptide L,D-carboxypeptidase, encoded by ldcA [ECNA114_1330]. MetaNetX MNXR95049.
- L-alanine-D-glutamate-meso-2,6-diaminoheptanedioate-D-alanine + ATP + UDP-N-acetylmuramate → ADP + H+ + Phosphate + UDP-N-acetylmuramoyl-L-alanyl-D-gamma-glutamyl-meso-2,6-diaminopimelate-D-alanine in the cytosol. UDP-N-acetylmuramate:L-alanyl-gamma-D-glutamyl-meso-diaminopimelate-D-alanine ligase, encoded by yjfG [ECNA114_4455]. MetaNetX MNXR143441.
- H2O + UDP-N-acetylmuramoyl-L-alanyl-D-gamma-glutamyl-meso-2,6-diaminopimelate-D-alanine → D-Alanine + UDP-N-acetylmuramoyl-L-alanyl-D-gamma-glutamyl-meso-2,6-diaminopimelate in the cytosol. UDP-N-acetylmuramoyl-L-alanyl-D-gamma-glutamyl-meso-2,6-diaminopimelate-D-alanine L,D-carboxypeptidase, encoded by ldcA [ECNA114_1330]. MetaNetX MNXR105116.
- N-Acetyl-D-glucosamine(anhydrous)N-Acetylmuramyl-tetrapeptide + H2O → D-Alanine + N-Acetyl-D-glucosamine(anhydrous)N-Acetylmuramyl-tripeptide in the periplasm. N-Acetyl-D-glucosamine(anhydrous)N-Acetylmuramyl-tetrapeptide L,D-carboxypeptidase (periplasmic), no gene assigned. MetaNetX MNXR95547.
- N-Acetyl-D-glucosamine(anhydrous)N-Acetylmuramyl-tetrapeptide [periplasm] + H+ [periplasm] → N-Acetyl-D-glucosamine(anhydrous)N-Acetylmuramyl-tetrapeptide [cytosol] + H+ [cytosol]. GlcNAc-anhMurNAc tetrapeptide transport in via proton symport (periplasm), encoded by ampG [ECNA114_0410]. MetaNetX MNXR95549.
- N-Acetyl-D-glucosamine(anhydrous)N-Acetylmuramyl-tetrapeptide + H2O → L-alanine-D-glutamate-meso-2,6-diaminoheptanedioate-D-alanine + N-Acetyl-D-glucosamine(anhydrous)N-Acetylmuramic acid in the cytosol. N-Acetyl-D-glucosamine(anhydrous)N-Acetylmuramyl-tetrapeptide amidase, encoded by ampD [ECNA114_0101]. MetaNetX MNXR95546.
- N-Acetyl-D-glucosamine(anhydrous)N-Acetylmuramyl-tetrapeptide + H2O → D-Alanine + N-Acetyl-D-glucosamine(anhydrous)N-Acetylmuramyl-tripeptide in the cytosol. N-Acetyl-D-glucosamine(anhydrous)N-Acetylmuramyl-tetrapeptide L,D-carboxypeptidase, encoded by ldcA [ECNA114_1330]. MetaNetX MNXR95547.
- N-Acetyl-D-glucosamine(anhydrous)N-Acetylmuramyl-tetrapeptide + H2O → N-Acetyl-D-glucosamine + 1,6-anhydrous-N-Acetylmuramyl-tetrapeptide in the cytosol. N-Acetyl-D-glucosamine(anhydrous)N-Acetylmuramyl-tetrapeptide beta -1,4-N-acetylglucosaminidase, encoded by nagZ [ECNA114_1165]. MetaNetX MNXR95548.
- 1,6-anhydrous-N-Acetylmuramyl-tetrapeptide + H2O → L-alanine-D-glutamate-meso-2,6-diaminoheptanedioate-D-alanine + 1,6-anhydrous-N-Acetylmuramate in the cytosol. Anhydrous-N-Acetylmuramyl-tetrapeptide amidase, encoded by ampD [ECNA114_0101]. MetaNetX MNXR95793.
- 1,6-anhydrous-N-Acetylmuramyl-tetrapeptide + H2O → D-Alanine + 1,6-anhydrous-N-Acetylmuramyl-tripeptide in the cytosol. Anhydrous-N-Acetylmuramyl-tetrapeptide L,D-carboxypeptidase, encoded by ldcA [ECNA114_1330]. MetaNetX MNXR95794.
- H2O + Two disacharide linked murein units, pentapeptide crosslinked tetrapeptide (A2pm->D-ala) (middle of chain) → Two linked disacharide pentapeptide and tetrapeptide murein units (uncrosslinked, middle of chain) in the periplasm. Murein D,D-endopeptidase (murein5px4p) (periplasm), encoded by dacB [ECNA114_3261] or mepA [ECNA114_2419] or ECNA114_2225. MetaNetX MNXR101436.
- H2O + Three disacharide linked murein units (tetrapeptide crosslinked tetrapeptide (A2pm->D-ala) & tetrapeptide corsslinked tetrapeptide (A2pm->D-ala)) (middle of chain) → Three disacharide linked murein units (tetrapeptide crosslinked tetrapeptide (A2pm->D-ala), one uncrosslinked tetrapaptide) (middle of chain) in the periplasm. Murein D,D-endopeptidase (murein4px4px4p) (periplasm), encoded by dacB [ECNA114_3261] or mepA [ECNA114_2419] or ECNA114_2225. MetaNetX MNXR143211.
- Three disacharide linked murein units (tetrapeptide crosslinked tetrapeptide (A2pm->D-ala), one uncrosslinked tetrapaptide) (middle of chain) → N-Acetyl-D-glucosamine(anhydrous)N-Acetylmuramyl-tetrapeptide + Two disacharide linked murein units, tetrapeptide corsslinked tetrapeptide (A2pm->D-ala) (middle of chain) in the periplasm. Murein lytic transglycosylase (murein4px4p4p) (periplasm), encoded by mltB [ECNA114_2733] or mltE [ECNA114_1331] or mltC [ECNA114_3015] or yfhD [ECNA114_2631] or slt [ECNA114_4634] or mltA [ECNA114_2853]. MetaNetX MNXR143248.
- H2O + Two disacharide linked murein units, tetrapeptide corsslinked tetrapeptide (A2pm->D-ala) (middle of chain) → Two linked disacharide tetrapeptide murein units (uncrosslinked, middle of chain) in the periplasm. Murein D,D-endopeptidase (murein4px4p) (periplasm), encoded by dacB [ECNA114_3261] or mepA [ECNA114_2419] or ECNA114_2225. MetaNetX MNXR143210.
- Two linked disacharide tetrapeptide murein units (uncrosslinked, middle of chain) → 2 N-Acetyl-D-glucosamine(anhydrous)N-Acetylmuramyl-tetrapeptide in the periplasm. Murein lytic transglycosylase (murein4p4p) (periplasm), encoded by yfhD [ECNA114_2631] or mltC [ECNA114_3015] or slt [ECNA114_4634] or mltA [ECNA114_2853] or mltB [ECNA114_2733] or mltE [ECNA114_1331]. MetaNetX MNXR143245.
- H2O + Two disacharide linked murein units, tripeptide crosslinked tripeptide (A2pm->A2pm) (middle of chain) → Two linked disacharide tripeptide murein units (uncrosslinked, middle of chain) in the periplasm. Murein L,D-endopeptidase (murein3px3p) (periplasm), no gene assigned. MetaNetX MNXR143242.
- Two linked disacharide tripeptide murein units (uncrosslinked, middle of chain) → 2 N-Acetyl-D-glucosamine(anhydrous)N-Acetylmuramyl-tripeptide in the periplasm. Murein lytic transglycosylase (murein3p3p) (periplasm), encoded by mltE [ECNA114_1331] or mltC [ECNA114_3015] or yfhD [ECNA114_2631] or slt [ECNA114_4634] or mltA [ECNA114_2853] or mltB [ECNA114_2733]. MetaNetX MNXR143247.
- H2O + Two disacharide linked murein units, pentapeptide corsslinked tripeptide (A2pm->A2pm) (middle of chain) → Two linked disacharide pentapeptide and tripeptide murein units (uncrosslinked, middle of chain) in the periplasm. Murein L,D-endopeptidase (murein5px3p) (periplasm), no gene assigned. MetaNetX MNXR143243.

Genes: mppA, ECNA114_1415, ECNA114_1416, oppD, oppF, ldcA, ycfX, oppA, ampD, amiA, ECNA114_2875, amiB, nagZ, ampG, ycjG, ECNA114_1688, ycjI, dacB, mepA, ECNA114_2225, yfhD, mltC, slt, mltA, mltB, mltE, pepD, yjfG

Subsystem: Murein Recycling